RHEA:63064: 3 malonyl-CoA + acetyl-CoA + 3 H(+) = tetraacetate lactone + 3 CO2 + 4 CoA

Left side:
- 3 x malonyl-CoA [malonyl-CoA(5−)]: CHEBI:57384; formula C24H33N7O19P3S, charge -5; SMILES CC(C)(COP(=O)([O-])OP(=O)([O-])OC[C@H]1O[C@@H](n2cnc3c(N)ncnc32)[C@H](O)[C@@H]1OP(=O)([O-])[O-])[C@@H](O)C(=O)NCCC(=O)NCCSC(=O)CC(=O)[O-]
- 3 x H(+) [hydron]: CHEBI:15378; formula H, charge 1; SMILES [H+]
- acetyl-CoA [acetyl-CoA(4−)]: CHEBI:57288; formula C23H34N7O17P3S, charge -4; SMILES CC(=O)SCCNC(=O)CCNC(=O)[C@H](O)C(C)(C)COP(=O)([O-])OP(=O)([O-])OC[C@H]1O[C@@H](n2cnc3c(N)ncnc32)[C@H](O)[C@@H]1OP(=O)([O-])[O-]
Right side:
- tetraacetate lactone [tetraacetic acid lactone]: CHEBI:133952; formula C8H8O4, charge 0; SMILES CC(=O)Cc1cc(O)cc(=O)o1
- 3 x CO2 [carbon dioxide]: CHEBI:16526; formula CO2, charge 0; SMILES O=C=O
- 4 x CoA [coenzyme A(4−)]: CHEBI:57287; formula C21H32N7O16P3S, charge -4; SMILES CC(C)(COP(=O)([O-])OP(=O)([O-])OC[C@H]1O[C@@H](n2cnc3c(N)ncnc32)[C@H](O)[C@@H]1OP(=O)([O-])[O-])[C@@H](O)C(=O)NCCC(=O)NCCS
Reaction SMILES (left to right): CC(C)(COP(=O)([O-])OP(=O)([O-])OC[C@H]1O[C@@H](N2C=NC3=C2N=CN=C3N)[C@H](O)[C@@H]1OP(=O)([O-])[O-])[C@@H](O)C(=O)NCCC(=O)NCCSC(=O)CC(=O)[O-].CC(C)(COP(=O)([O-])OP(=O)([O-])OC[C@H]1O[C@@H](N2C=NC3=C2N=CN=C3N)[C@H](O)[C@@H]1OP(=O)([O-])[O-])[C@@H](O)C(=O)NCCC(=O)NCCSC(=O)CC(=O)[O-].CC(C)(COP(=O)([O-])OP(=O)([O-])OC[C@H]1O[C@@H](N2C=NC3=C2N=CN=C3N)[C@H](O)[C@@H]1OP(=O)([O-])[O-])[C@@H](O)C(=O)NCCC(=O)NCCSC(=O)CC(=O)[O-].CC(=O)SCCNC(=O)CCNC(=O)[C@H](O)C(C)(C)COP(=O)([O-])OP(=O)([O-])OC[C@H]1O[C@@H](N2C=NC3=C2N=CN=C3N)[C@H](O)[C@@H]1OP(=O)([O-])[O-].[H+].[H+].[H+]>>CC(=O)CC1=CC(O)=CC(=O)O1.O=C=O.O=C=O.O=C=O.CC(C)(COP(=O)([O-])OP(=O)([O-])OC[C@H]1O[C@@H](N2C=NC3=C2N=CN=C3N)[C@H](O)[C@@H]1OP(=O)([O-])[O-])[C@@H](O)C(=O)NCCC(=O)NCCS.CC(C)(COP(=O)([O-])OP(=O)([O-])OC[C@H]1O[C@@H](N2C=NC3=C2N=CN=C3N)[C@H](O)[C@@H]1OP(=O)([O-])[O-])[C@@H](O)C(=O)NCCC(=O)NCCS.CC(C)(COP(=O)([O-])OP(=O)([O-])OC[C@H]1O[C@@H](N2C=NC3=C2N=CN=C3N)[C@H](O)[C@@H]1OP(=O)([O-])[O-])[C@@H](O)C(=O)NCCC(=O)NCCS.CC(C)(COP(=O)([O-])OP(=O)([O-])OC[C@H]1O[C@@H](N2C=NC3=C2N=CN=C3N)[C@H](O)[C@@H]1OP(=O)([O-])[O-])[C@@H](O)C(=O)NCCC(=O)NCCS
Status: approved, chemically balanced.

Enzymes curated in Swiss-Prot (1 proteins, 1 organisms):
- Rhododendron dauricum (Azalea daurica): ORS, Orcinol synthase (A0A2Z5QKZ7; physiological direction left-to-right; experimental; PMID:27729920)

Literature: PMID:27729920
